MNXR206136: reaction in the MetaNetX namespace

Reaction: nitrite + Ferrocytochrome C + 2 H(+) = nitric oxide + Ferricytochrome c + H2O
Mass and charge balanced.
Compounds:
- nitrite (MNXM107; chebi:16301), NO2, charge -1, SMILES O=N[O-]
- Ferrocytochrome C (MNXM1582439; vmhM:focytC), C42H52FeN8O6S2, charge 0, SMILES CN=C(O)C(N)CSC(C)C1=C(C)/C2=C/C3=C(C(C)SCC(N)C(=O)[N-]C)C(C)=C(/C=C4NC(=C\C5=N/C(=C\C1=N2)C(C)=C5CCC(=O)O)/C(CCC(=O)[O-])=C\4C)N3.[Fe+2]
- H(+) (MNXM1; mnx:PROTON), H, charge 1, SMILES [H+]
- nitric oxide (MNXM1107902; chebi:16480), NO, charge 0, SMILES [N]=O
- Ferricytochrome c (MNXM1582433; vmhM:ficytC), C42H52FeN8O6S2, charge 1, SMILES CN=C(O)C(N)CSC(C)C1=C(C)/C2=C/C3=C(C(C)SCC(N)C(=O)[N-]C)C(C)=C(/C=C4NC(=C\C5=N/C(=C\C1=N2)C(C)=C5CCC(=O)O)/C(CCC(=O)[O-])=C\4C)N3.[Fe+3]
- H2O (WATER; mnx:WATER), H2O, charge 0, SMILES [H]O[H]

The same reaction in each source database:
- VMH NIR: Water + Ferricytochrome c + Nitric oxide => 2 h + Ferrocytochrome C + Nitrite
